Relations of Homo sapiens MIR3191 in Comparative Toxicogenomics Database, through Pathway Commons

MIR3191 is affected by Lactic Acid [PMID 30851411]; decabromodiphenyl ether [PMID 34166751]; hydrogen peroxide [PMID 26339600]; paracetamol [PMID 25092309].